Target: NANOG
Organism: Homo sapiens
Identifier: Q9H9S0
Protein name: Homeobox protein NANOG

Regulation collected from pathway and interaction resources:
- PRKCE (Protein kinase C epsilon type) activates NANOG [PhosphoSite, REACH, SIGNOR, Sparser, iPTMnet; PMID 23708658, 24678451, 30728896, 24727247]
- PTK2 (Focal adhesion kinase 1) activates NANOG [PhosphoSite, REACH, SIGNOR, iPTMnet; PMID 22493428, 23708658, 26013997]
- BRAF (Serine/threonine-protein kinase B-raf) acts on NANOG [PhosphoSite, Sparser; PMID 30595535, 32140262]
- MAPK1 (Mitogen-activated protein kinase 1) acts on NANOG [PhosphoSite, REACH, RLIMS-P, Sparser, iPTMnet; PMID 24678451, 26013997]
- MAPK3 (Mitogen-activated protein kinase 3) inhibits NANOG [REACH, SIGNOR; PMID 24793005, 32140262]
- PIN1 (Peptidyl-prolyl cis-trans isomerase NIMA-interacting 1) activates NANOG [SPIKE, Sparser; PMID 32140262, 20622153]
- FOXD3 (Forkhead box protein D3) activates NANOG [SPIKE; PMID 17211451]
- GLI1 (Transcription activator GLI1) activates NANOG [SPIKE; PMID 20581804]
- GLI2 (Transcription activator GLI2) activates NANOG [SPIKE; PMID 20581804]
- KLF4 (Krueppel-like factor 4) activates NANOG [SPIKE; PMID 19522013]
- PBX1 (Pre-B-cell leukemia transcription factor 1) activates NANOG [SPIKE, Wang; PMID 19522013]
- POU5F1 (POU domain, class 5, transcription factor 1) activates NANOG [SPIKE; PMID 17211451]
- SMAD2 (SMAD family member 2) activates NANOG [SPIKE; PMID 21402155]
- SMAD3 (SMAD family member 3) activates NANOG [SPIKE; PMID 21402155]
- SOX2 (Transcription factor SOX-2) activates NANOG [SPIKE; PMID 17211451]
- ZMYM2 (Zinc finger MYM-type protein 2) inhibits NANOG [SIGNOR; PMID 31363497]
- Signalling regulators without a cited paper, each activates NANOG: CD44 [Wang]
- Signalling regulators without a cited paper, each acts on NANOG: CDK1 [PhosphoSite, iPTMnet]
- POU5F1 (POU domain, class 5, transcription factor 1) induces transcription of NANOG [ExTRI, HOCOMOCO, NTNU.Curated, Pavlidis2021, SIGNOR, TFactS, TRRUST, DoRothEA confidence A; PMID 15860457, 17068183, 17272500, 18338330, 18537119, 18662995, 18687992, 19522013, 20505756, 22745796]
- SOX2 (Transcription factor SOX-2) induces transcription of NANOG [ExTRI, KEGG, NTNU.Curated, Pavlidis2021, TFactS, DoRothEA confidence A; PMID 15860457, 17324942, 18537119, 19522013, 22745796, 23939864]
- STAT3 (Signal transducer and activator of transcription 3) induces transcription of NANOG [ExTRI, NTNU.Curated, TRRUST, DoRothEA confidence D; PMID 16801560, 21689689, 24462277]
- NANOG (Homeobox protein NANOG) induces transcription of NANOG [ExTRI, NTNU.Curated, SIGNOR; PMID 16840789, 21915945]
- SATB2 (DNA-binding protein SATB2) induces transcription of NANOG [GEREDB, Pavlidis2021; PMID 19933152, 28167342]
- SMAD2+SMAD4 complex induces transcription of NANOG [SIGNOR; PMID 18682241, 19279133]
- SMAD3+SMAD4 complex induces transcription of NANOG [SIGNOR; PMID 18682241, 19279133]
- TCF7L1 (Transcription factor 7-like 1) represses transcription of NANOG [GEREDB, SIGNOR; PMID 16894029, 18591252]
- ZNF281 (Zinc finger protein 281) induces transcription of NANOG [ExTRI, GEREDB, NTNU.Curated; PMID 18757296, 21915945]
- CTCF (Transcriptional repressor CTCF) induces transcription of NANOG [TRRUST, DoRothEA confidence D; PMID 22879976]
- CTNNB1 (Catenin beta-1) induces transcription of NANOG [NTNU.Curated; PMID 20734354]
- DACH1 (Dachshund homolog 1) represses transcription of NANOG [NTNU.Curated; PMID 20937839]
- ESRRB (Steroid hormone receptor ERR2) induces transcription of NANOG [ExTRI, NTNU.Curated; PMID 18662995]
- FEZF1 (Fez family zinc finger protein 1) represses transcription of NANOG [Pavlidis2021; PMID 29318501]
- JUN (Transcription factor Jun) induces transcription of NANOG [ExTRI, NTNU.Curated; PMID 23661244]
- KDM2A (Lysine-specific demethylase 2A) induces transcription of NANOG [TRRUST, DoRothEA confidence D; PMID 23872478]
- KDM5B (Lysine-specific demethylase 5B) represses transcription of NANOG [SIGNOR; PMID 31776402]
- KLF4 (Krueppel-like factor 4) induces transcription of NANOG [ExTRI, NTNU.Curated, Pavlidis2021, TFactS, TRRUST, DoRothEA confidence A; PMID 19522013]
- LEF1 (Lymphoid enhancer-binding factor 1) induces transcription of NANOG [ExTRI, HTRI, HTRIdb, NTNU.Curated, DoRothEA confidence D; PMID 21689639]
- MBD2 (Methyl-CpG-binding domain protein 2) represses transcription of NANOG [TRRUST, DoRothEA confidence D; PMID 23255147]
- NR2C1 (Nuclear receptor subfamily 2 group C member 1) induces transcription of NANOG [GEREDB, NTNU.Curated; PMID 19131575]
- NR2C2 (Nuclear receptor subfamily 2 group C member 2) induces transcription of NANOG [NTNU.Curated; PMID 19131575]
- PBX1 (Pre-B-cell leukemia transcription factor 1) induces transcription of NANOG [ExTRI, GEREDB, NTNU.Curated, Pavlidis2021, TFactS, TFe, TRRUST, DoRothEA confidence A; PMID 19522013]
- POU5F1+SOX17 complex induces transcription of NANOG [SIGNOR; PMID 31583686]
- POU5F1+SOX2 complex induces transcription of NANOG [SIGNOR; PMID 31583686]
- SALL4 (Sal-like protein 4) induces transcription of NANOG [SIGNOR; PMID 16840789]
- TCF3 (Transcription factor E2-alpha) represses transcription of NANOG [ExTRI, NTNU.Curated; PMID 16894029]
- ZIC3 (Zinc finger protein ZIC 3) induces transcription of NANOG [ExTRI, NTNU.Curated; PMID 20872845]
- ZNF143 (Zinc finger protein 143) induces transcription of NANOG [ExTRI, NTNU.Curated; PMID 18687992]
- ZNF322 (Zinc finger protein 322) induces transcription of NANOG [SIGNOR; PMID 24550733]
- ZSCAN10 (Zinc finger and SCAN domain-containing protein 10) induces transcription of NANOG [GEREDB, NTNU.Curated; PMID 17628018]
- Transcription factors without a cited paper, each regulates transcription of NANOG: PAX6 [TFe, DoRothEA confidence A]
- hsa-miR-128a targets the mRNA of NANOG [miRTarBase; PMID 23019226, 24903149]
- hsa-miR-1252-5p targets the mRNA of NANOG [miRTarBase; PMID 33975615]
- hsa-miR-134-5p targets the mRNA of NANOG [miRTarBase; PMID 23467648]
- hsa-miR-145 targets the mRNA of NANOG [miRTarBase; PMID 23541921]
- hsa-miR-213;hsa-miR-181a* targets the mRNA of NANOG [miRTarBase; PMID 23344176]
- hsa-miR-302a-3p targets the mRNA of NANOG [miRTarBase; PMID 23255147]
- hsa-miR-34a targets the mRNA of NANOG [miRTarBase; PMID 22020437]
- hsa-miR-34b-3p targets the mRNA of NANOG [miRTarBase; PMID 22020437]
- hsa-miR-34c-5p targets the mRNA of NANOG [miRTarBase; PMID 22020437]
- Phosphorylation at Tyr35 by PTK2 [PhosphoSite, REACH, SIGNOR; PMID 23708658, 26013997, 22493428]
- Phosphorylation at Ser52 by MAPK3 [REACH, SIGNOR; PMID 24793005, 32140262]; MAPK1 [PhosphoSite, REACH, RLIMS-P, Sparser; PMID 24678451, 26013997]
- Phosphorylation at Ser65 by CDK1 [PhosphoSite]; MAPK1 [PhosphoSite]
- Phosphorylation at Ser68 by BRAF [PhosphoSite, Sparser; PMID 30595535, 32140262]
- Phosphorylation at Ser71 by CDK1 [PhosphoSite]
- Phosphorylation at Thr78 by PRKCE [PhosphoSite, REACH; PMID 23708658]
- Phosphorylation at Ser79 by PRKCE [PhosphoSite, REACH; PMID 23708658]
- Phosphorylation at Ser135 by PRKCE [PhosphoSite, REACH; PMID 23708658]
- Phosphorylation at Tyr174 by PTK2 [PhosphoSite, REACH, SIGNOR; PMID 23708658, 26013997, 22493428]
- Phosphorylation at Thr200 by PRKCE [PhosphoSite, REACH, SIGNOR, Sparser; PMID 23708658, 24727247]
- Phosphorylation at Thr280 by PRKCE [PhosphoSite, REACH, SIGNOR, Sparser; PMID 23708658, 24727247]
- Binding partners, no direction known: USP21 [HINT, Lit-BM-17; PMID 27886188, 27956178, 29263902]

Intercellular roles and location: intracellular